SLA2 (Homo sapiens): relations recorded in Comparative Toxicogenomics Database
Pathway Commons computed the links between genes from records about chemicals. Many just mean that two genes share a chemical or a treatment in the cited papers.

SLA2 has its expression controlled by NOG [PMID 27188386].
SLA2 is affected by Arsenic Trioxide [PMID 20458559]; aflatoxin B1 [PMID 27153756]; aristolochic acid A [PMID 33212167]; benzo[a]pyrene [PMID 27901495]; birabresib [PMID 35486664]; caffeine [PMID 35688186]; calcitriol [PMID 21592394]; dorsomorphin [PMID 27188386]; mercury dichloride [PMID 27188386]; nickel atom [PMID 25583101]; sodium arsenite [PMID 34032870]; testosterone [PMID 21592394]; urethane [PMID 28818685]; valproic acid [PMID 29154799].